A biochemical reaction

Equation:
3beta-Hydroxy-4,4-dimethylsteroid + 3 NADH + 3 H+ + 3 Oxygen <=> 3beta-Hydroxy-4alpha-methylsteroid-4beta-carboxylate + 3 NAD+ + 4 H2O

Compounds:
H2O (C00001, H2O)
NAD+ (C00003, C21H28N7O14P2)
NADH (C00004, C21H29N7O14P2)
Oxygen (C00007, O2)
H+ (C00080, H)
3beta-Hydroxy-4,4-dimethylsteroid (C22103, C21H36O)
3beta-Hydroxy-4alpha-methylsteroid-4beta-carboxylate (C22106)

Substrate-product pairs:
3beta-Hydroxy-4,4-dimethylsteroid / 3beta-Hydroxy-4alpha-methylsteroid-4beta-carboxylate (RC01952)

The reaction described above: 3beta-hydroxy-4,4-dimethylsteroid,NADH:oxygen oxidoreductase (C-4beta-hydroxylating)
KEGG reaction R12360

Enzymes:
4beta-methylsterol monooxygenase (EC 1.14.13.246)

Comment:
three-step reaction (see R12357+R12358+R12359)

Cross-references:
RHEA: 60051
